EC 3.1.6.17: D-lactate-2-sulfatase (BRENDA)
Reaction: (R)-2-O-sulfolactate + H2O = (R)-lactate + sulfate
Class: Hydrolases > Acting on ester bonds > Sulfuric-ester hydrolases
Synonyms: sulfatase, D-lactate 2-

Protein:
- Pseudomonas syringae [Crescenzi 1984]

Substrates and products:
- no substrates are the sulfate esters of L-lactate, methanol, ethanol, propanol, propan-2-ol, butanol, butan-2-ol, pentanol, pentan-2-ol, pentan-3-ol, hexanol, hexan-2-ol, heptanol, heptan-2-ol, heptan-4-ol, octanol, octan-2-ol, decanol, decan-5-ol, 2-hydroxybutyrate, 2-hydroxyisobutyrate, butoxyethanol and phenoxyethanol, the 6-sulfate esters of glucosamine and N-acetylglucosamine and the 3-sulfate esters of glucosamine and N-acetylgalactosamine. No dehalogenase activity: potassium DL-chloropropionate is not a substrate; Pseudomonas syringae [Crescenzi 1984]
- 4-nitrophenyl sulfate + H2O -> 4-nitrophenol + SO42- (at 6% the rate of D-lactate 2-sulfate hydrolysis); Pseudomonas syringae [Crescenzi 1984]
- D-lactate 2-sulfate + H2O -> D-lactate + SO42- (stereospecific, not L-lactate 2-sulfate, cleaves O-S-bond of the C-O-S-ester link; product: not L-lactate); Pseudomonas syringae [Crescenzi 1984]
- serine-O-sulfate + H2O -> serine + SO42- (at 9% the rate of D-lactate 2-sulfate hydrolysis); Pseudomonas syringae [Crescenzi 1984]

Inhibitors (-):
- 2-Chloropropionate (20 mM, 8% inhibition); Pseudomonas syringae [Crescenzi 1984]
- butan-2-yl-sulfate (20 mM, 25% inhibition); Pseudomonas syringae [Crescenzi 1984]
- butyrate-2-sulfate (20 mM, 42% inhibition); Pseudomonas syringae [Crescenzi 1984]
- D-lactate (product inhibition, kinetics); Pseudomonas syringae [Crescenzi 1984]
- D-serine-O-sulfate (20 mM, 11% inhibition); Pseudomonas syringae [Crescenzi 1984]
- glycolate-2-sulfate (20 mM, 43% inhibition); Pseudomonas syringae [Crescenzi 1984]
- Hexan-2-yl sulfate (20 mM, 13% inhibition); Pseudomonas syringae [Crescenzi 1984]
- L-lactate 2-sulfate (12 mM, 43% inhibition); Pseudomonas syringae [Crescenzi 1984]
- pentan-3-yl hydrogen sulfate (20 mM, 10% inhibition); Pseudomonas syringae [Crescenzi 1984]
- propan-1-yl sulfate (20 mM, 22% inhibition); Pseudomonas syringae [Crescenzi 1984]
- propan-2-yl-sulfate (20 mM, 18% inhibition); Pseudomonas syringae [Crescenzi 1984]

Ki:
- 16.3 mM for L-lactate-2-sulfate (pH 7.5, 25°C); Pseudomonas syringae [Crescenzi 1984]

KM:
- 0.0067 mM for D-Lactate 2-sulfate (pH 7.5, 25°C); Pseudomonas syringae [Crescenzi 1984]

Specific activity:
- 10.9 µmol/min/mg (pH 7.5, 25°C); Pseudomonas syringae [Crescenzi 1984]

Localisation:
- soluble; Pseudomonas syringae [Crescenzi 1984]

Subunits:
- monomer (1 * 55000, Pseudomonas syringae, SDS-PAGE); Pseudomonas syringae [Crescenzi 1984]

Molecular weight:
- 55000 Da (1 * 55000, Pseudomonas syringae, SDS-PAGE); Pseudomonas syringae [Crescenzi 1984]
- 59800 Da (PAGE, gel filtration yields a higher MW, presumably due to aggregation); Pseudomonas syringae [Crescenzi 1984]
- 89000 Da (gel filtration, high MW presumably due to aggregation); Pseudomonas syringae [Crescenzi 1984]

pH optimum:
- 7.5 (0.2 M Tris-HCl buffer); Pseudomonas syringae [Crescenzi 1984]

Temperature optimum:
- 35 °C; Pseudomonas syringae [Crescenzi 1984]

Thermal stability:
- 25 °C (pH 7.5, stable up to, 5 min); Pseudomonas syringae [Crescenzi 1984]
- 50 °C (pH 7.5, 5 min, inactivation); Pseudomonas syringae [Crescenzi 1984]

References:
[Crescenzi 1984] Crescenzi, A.M.V.; Dodgson, K.S.; White, G.F. Purification and some properties of the D-lactate-2-sulphatase of Pseudomonas syringae GG (1984), Biochem. J., 223, 487-494.